L-histidine biosynthesis in Clostridium beijerinckii (strain ATCC 51743 / NCIMB 8052) (Clostridium acetobutylicum)

Class: Amino-acid biosynthesis

Sub-pathway: L-histidine from 5-phospho-alpha-D-ribose 1-diphosphate
Step 3 of 9: Phosphoribosyl-AMP cyclohydrolase, gene hisI (Cbei_1323), UniProt A6LT23, EC 3.5.4.19
  1-(5-phospho-beta-D-ribosyl)-5'-AMP + H2O = 1-(5-phospho-beta-D-ribosyl)-5-[(5-phospho-beta-D-ribosylamino)methylideneamino]imidazole-4-carboxamide [RHEA:20049]
  Cofactors: Mg(2+), Zn(2+)
  Location: Cytoplasm
  Function: Catalyzes the hydrolysis of the adenine ring of phosphoribosyl-AMP.
  Evidence for the pathway: by sequence model
Step 4 of 9: 1-(5-phosphoribosyl)-5-[(5-phosphoribosylamino)methylideneamino] imidazole-4-carboxamide isomerase, gene hisA (Cbei_1321), UniProt A6LT21, EC 5.3.1.16
  1-(5-phospho-beta-D-ribosyl)-5-[(5-phospho-beta-D-ribosylamino)methylideneamino]imidazole-4-carboxamide = 5-[(5-phospho-1-deoxy-D-ribulos-1-ylimino)methylamino]-1-(5-phospho-beta-D-ribosyl)imidazole-4-carboxamide [RHEA:15469]
  Location: Cytoplasm
  Evidence for the pathway: by sequence model
Step 5 of 9: Imidazole glycerol phosphate synthase subunit HisF, gene hisF (Cbei_1322), UniProt A6LT22, EC 4.3.2.10
  5-[(5-phospho-1-deoxy-D-ribulos-1-ylimino)methylamino]-1-(5-phospho-beta-D-ribosyl)imidazole-4-carboxamide + L-glutamine = D-erythro-1-(imidazol-4-yl)glycerol 3-phosphate + 5-amino-1-(5-phospho-beta-D-ribosyl)imidazole-4-carboxamide + L-glutamate + H(+) [RHEA:24793]
  Location: Cytoplasm
  Function: IGPS catalyzes the conversion of PRFAR and glutamine to IGP, AICAR and glutamate. The HisF subunit catalyzes the cyclization activity that produces IGP and AICAR from PRFAR using the ammonia provided by the HisH subunit.
  Evidence for the pathway: by sequence model
Step 6 of 9: Imidazoleglycerol-phosphate dehydratase, gene hisB (Cbei_1319), UniProt A6LT19, EC 4.2.1.19
  D-erythro-1-(imidazol-4-yl)glycerol 3-phosphate = 3-(imidazol-4-yl)-2-oxopropyl phosphate + H2O [RHEA:11040]
  Location: Cytoplasm
  Evidence for the pathway: by sequence model
Step 7 of 9: Histidinol-phosphate aminotransferase, gene hisC (Cbei_1812), UniProt A6LUF3, EC 2.6.1.9
  L-histidinol phosphate + 2-oxoglutarate = 3-(imidazol-4-yl)-2-oxopropyl phosphate + L-glutamate [RHEA:23744]
  Cofactors: pyridoxal 5'-phosphate
  Evidence for the pathway: by sequence model
